Organism: Lactobacillaceae
Source: RegPrecise 3
Regulator type: RNA regulatory element
Genomes: Leuconostoc mesenteroides subsp. mesenteroides ATCC 8293 (2 genes); Oenococcus oeni PSU-1 (1 genes); Lactobacillus plantarum WCFS1 (3 genes); Lactobacillus johnsonii NCC 533 (2 genes); Lactobacillus acidophilus NCFM (2 genes); Pediococcus pentosaceus ATCC 25745 (2 genes); Lactobacillus sakei subsp. sakei 23K (2 genes); Lactobacillus delbrueckii subsp. bulgaricus ATCC BAA-365 (2 genes); Lactobacillus casei ATCC 334 (1 genes); Lactobacillus fermentum IFO 3956 (1 genes); Lactobacillus salivarius subsp. salivarius UCC118 (3 genes); Lactobacillus brevis ATCC 367 (5 genes); Lactobacillus helveticus DPC 4571 (2 genes); Lactobacillus reuteri JCM 1112 (2 genes); Lactobacillus rhamnosus GG (1 genes)

Regulated gene orthologs, most conserved first:
- tyrS (Tyrosyl-tRNA synthetase (EC 6.1.1.1) ## cluster 1): 15 of 15 genomes (LEUM_2044, OEOE_1815, lp_2807, LJ0175, LBA0192, PEPE_0235, LSA0769, LBUL_0219, LSEI_2031, LAF_0068, LSL_1366, LVIS_2214, lhv_0208, LAR_0142, LGG_02017)
- tyrT (Predicted tyrosine transporter, NhaC family): 11 of 15 genomes (LEUM_2006, lp_3338, LJ1701, LBA0538, PEPE_1838, LSA1827, LBUL_1680, LSL_0855, LVIS_0199, lhv_0562, LAR_1714)

Regulog: T-box(Tyr) - Lactobacillaceae
Biological process: Amino acid metabolism
Effector: Tyr-tRNA
Regulator family: RF00230
